Reaction: peptidoglycan dimer with pentapeptide and tetrapeptide stems (meso-diaminopimelate containing) = two disacharide linked murein units, pentapeptide crosslinked tetrapeptide (A2pm->D-ala) (middle of chain) + H2O
Not balanced or not checked.
Compounds:
- peptidoglycan dimer with pentapeptide and tetrapeptide stems (meso-diaminopimelate containing) (MNXM738656; metacycM:CPD0-2245), C77H121N15O42, charge -4, SMILES CC(=O)N[C@@H]1[C@@H](O[C@H](C)C(=O)N[C@@H](C)C(=O)N[C@H](CCC(=O)N[C@@H](CCC[C@@H]([NH3+])C(=O)[O-])C(=O)N[C@H](C)C(=O)N[C@H](C)C(=O)[O-])C(=O)[O-])[C@H](O[C@@H]2O[C@H](CO)[C@@H](OC3O[C@H](CO)[C@@H](O[C@@H]4O[C@H](CO)[C@@H](O)[C@H](O)[C@H]4NC(C)=O)[C@H](O[C@H](C)C(=O)N[C@@H](C)C(=O)N[C@H](CCC(=O)N[C@@H](CCC[C@@H]([NH3+])C(=O)[O-])C(=O)N[C@H](C)C(=O)[O-])C(=O)[O-])[C@H]3NC(C)=O)[C@H](O)[C@H]2NC(C)=O)[C@@H](CO)O[C@@H]1O
- two disacharide linked murein units, pentapeptide crosslinked tetrapeptide (A2pm->D-ala) (middle of chain) (MNXM88338; metacycM:CPD0-2278), C77H121N15O40, charge 0, SMILES CC(=O)NC1=COC(CO)C2OC3OC(CO)C(OC4OC(CO)C(OC5OC(CO)C(O)C(O)C5NC(C)=O)C(OC(C)C(=O)NC(C)C(=O)NC(CCC(=O)O)C(=O)NC(CCCC(N)C(=O)O)C(=O)NC(C)C(=O)NC(C(=O)O)CCCC(C(=O)NC(C)C(=O)NC(C)C(=O)O)NC(=O)C(CCC(=O)O)NC(=O)C(C)NC(=O)C(C)OC12)C4NC(C)=O)C(O)C3NC(C)=O
- H2O (WATER; mnx:WATER), H2O, charge 0, SMILES [H]O[H]

The same reaction in each source database:
- ModelSEED: H2O + two disacharide linked murein units, pentapeptide crosslinked tetrapeptide (A2pm->D-ala) (middle of chain) = two linked disacharide pentapeptide and tetrapeptide murein units (uncrosslinked, middle of chain)

Names: murein D,D-endopeptidase (murein5px4p) (periplasm); MDDEP3pp; murein D,D-endopeptidase (murein5px4p)

Source identifiers: ModelSEED rxn08897
MetaNetX MNXR145567
